Complex: BTR double Holliday Junction dissolution complex
Organism: Homo sapiens
Complex Portal accession: CPX-3301
Also called: Dissolvasome complex; BLOOM-TOP3α-RMI1-RMI2 complex; BLM complex

Processes the double Holliday Junction, a DNA intermediate formed during homologous recombination, by convergent DNA branch migration of the two Holliday junctions in the structure and DNA strand decatenation, to yield non-crossover recombinants. Unwinds D-loops to promote the formation of non-crossover recombinants through the synthesis-dependent strand annealing pathway.

Gene Ontology: four-way junction helicase activity (GO:0009378); nucleus (GO:0005634); resolution of recombination intermediates (GO:0071139); four-way junction DNA binding (GO:0000400); RecQ helicase-Topo III complex (GO:0031422); double-strand break repair via homologous recombination (GO:0000724)

Components:
magnesium(2+) (CHEBI:18420)
zinc(2+) (CHEBI:29105), 1 copy
BLM (RecQ-like DNA helicase BLM, UniProt P54132), 1 copy
TOP3A (DNA topoisomerase 3-alpha, UniProt Q13472)
RMI2 (RecQ-mediated genome instability protein 2, UniProt Q96E14)
RMI1 (RecQ-mediated genome instability protein 1, UniProt Q9H9A7)

Disease: Bloom syndrome (BSyn) is a rare chromosomal breakage syndrome characterized by a marked genetic instability associated with pre- and postnatal growth retardation, facial sun-sensitive telangiectatic erythema, increased susceptibility to infections, and predisposition to cancer.
EC: 5.6.2.1, 3.6.4.12
Rhea reactions: RHEA:13065
Reactome: R-HSA-5685972
PDB structures: 3MXN, 3NBH, 4CHT, 4CGY
hu.MAP: huMAP3_04213.1
Evidence: physical interaction evidence used in manual assertion (ECO:0000353); intact:EBI-15876769
References: PMID 24984776